STRN3 (striatin, calmodulin binding protein 3)
Signalling relations curated in SPIKE. Organism: Homo sapiens.

- Interacts with: STK24 (Y2H) [PMID 17145710, 17353931]; MCC (Y2H) [PMID 17145710, 17353931]; TRAF3IP3 (IP) [PMID 18782753]